Type: protein
Organism: Homo sapiens

Targets:
- [this protein] up-regulates the activity of GNA12 by binding. PMID 35302493
- [this protein] up-regulates the activity of GNA13 by binding. PMID 35302493
- [this protein] up-regulates the activity of GNA14 by binding. PMID 31160049
- [this protein] up-regulates the activity of GNA15 by binding. PMID 37742189, PMID 35302493
- [this protein] up-regulates the activity of GNAI1 by binding. PMID 31142646, PMID 31160049
- [this protein] up-regulates the activity of GNAI3 by binding. PMID 31160049
- [this protein] up-regulates the activity of GNAL by binding. PMID 31160049
- [this protein] up-regulates the activity of GNAO1 by binding. PMID 31160049, PMID 35302493
- [this protein] up-regulates the activity of GNAQ by binding. PMID 31160049, PMID 31142646
- [this protein] up-regulates the activity of GNAS by binding. PMID 31160049, PMID 31142646, PMID 35302493, PMID 37742189
- [this protein] up-regulates the activity of GNAZ by binding. PMID 35302493, PMID 31160049

Regulator: HRH2
Identifier: P25021
Protein name: Histamine H2 receptor